Testicular Cancer
Key event 1839, AOP-Wiki

Level of organisation: Organ

Part of:
- Androgen receptor antagonism leading to testicular cancer (AOP 372, as adverse outcome)